Organism: Homo sapiens
Source: UniProt tissue, tissue

Members (10):
CWF19L1, DIP2B, GABBR2, KCNH4, PATE2, PTGES2, SULT4A1, TIAM2, TSPOAP1, ZNF131

Category: Occipital